Organism: Yersinia pestis (strain Pestoides F)

Member: Phosphate acyltransferase, gene plsX (YPDSF_1851), UniProt A4TLS4, EC 2.3.1.274
  a fatty acyl-[ACP] + phosphate = an acyl phosphate + holo-[ACP] [RHEA:42292]
  Location: Cytoplasm
  Evidence for the pathway: by sequence model
Member: Glycerol-3-phosphate acyltransferase, gene plsY (YPDSF_0431), UniProt A4THT2, EC 2.3.1.275
  an acyl phosphate + sn-glycerol 3-phosphate = a 1-acyl-sn-glycero-3-phosphate + phosphate [RHEA:34075]
  Location: Cell inner membrane; Multi-pass membrane protein
  Function: Catalyzes the transfer of an acyl group from acyl-phosphate (acyl-PO(4)) to glycerol-3-phosphate (G3P) to form lysophosphatidic acid (LPA). This enzyme utilizes acyl-phosphate as fatty acyl donor, but not acyl-CoA or acyl-ACP.
  Evidence for the pathway: by sequence model

Pathway: phospholipid metabolism (lipid metabolism) in Yersinia pestis (strain Pestoides F).
